Cadherin-13 (gene CDH13, UniProt P55290, HMDBP07507, locus 16q23.3); also called H-cadherin, Heart cadherin, P105, T-cad, T-cadherin, Truncated cadherin

Organism: Homo sapiens
Location: Cell membrane; Lipid-anchor; GPI-anchor
General function: Involved in calcium ion binding
Specific function: Cadherins are calcium dependent cell adhesion proteins. They preferentially interact with themselves in a homophilic manner in connecting cells; cadherins may thus contribute to the sorting of heterogeneous cell types. May act as a negative regulator of neural cell growth
Domains: Cadherin (PF00028), Cadherin_pro (PF08758)

Associated metabolites:
Calcium

Gene Ontology:
Component: cell part; membrane; membrane part; intrinsic to membrane; integral to membrane; plasma membrane
Function: ion binding; cation binding; metal ion binding; binding; calcium ion binding
Process: cellular process; cell adhesion; cell-cell adhesion; homophilic cell adhesion

References:
PMID 19159218, PMID 15489334, PMID 16335952, PMID 16602701, PMID 7982033, PMID 8673923, PMID 9737784, PMID 9468307, PMID 10737605, PMID 11027617